MORN2 (Homo sapiens): relations recorded in Comparative Toxicogenomics Database
Pathway Commons computed the links between genes from records about chemicals. Many just mean that two genes share a chemical or a treatment in the cited papers.

MORN2 has its state changed by AQP7 [PMID 11972053, 32406909]; AQP9 [PMID 11972053, 19341753, 32406909]; AS3MT [PMID 28537708, 32406909]; CTSL [PMID 23968587, 32406909]; GSTO1 [PMID 16930657, 32406909]; PNP [PMID 12928150, 19248796, 32406909]; SLCO1B1 [PMID 16479312, 32406909].
MORN2 is affected by 17beta-estradiol [PMID 23019147, 32622090]; CGP 52608 [PMID 28238834]; Lactic Acid [PMID 30851411]; Resveratrol [PMID 23557933]; acrolein [PMID 32699268]; all-trans-retinoic acid [PMID 21934132]; alpha-pinene [PMID 32699268]; antimycin A [PMID 33512557]; arsenite(3-) [PMID 32406909]; bisphenol A [PMID 25047013, 27685785, 30245210, 35598803]; cyclosporin A [PMID 25562108]; deguelin [PMID 33512557]; dicrotophos [PMID 28302478]; ethyl methanesulfonate [PMID 23649840]; fenpyroximate [PMID 33512557]; formaldehyde [PMID 23649840]; methyl methanesulfonate [PMID 23649840]; methylmercury chloride [PMID 28001369]; ozone [PMID 32699268]; pyrimidifen [PMID 33512557]; quercetin [PMID 21632981]; rotenone [PMID 33512557]; tebufenpyrad [PMID 33512557]; valproic acid [PMID 23179753, 25979313, 29154799]; volatile organic compound [PMID 32699268].
MORN2 is in a complex with G3BP1; RORA.